# clathrin coated pit
Organism: Homo sapiens
Source: HGNC, functional category of intercellular communication
Parent category: intracellular intercellular related

Members (4):
1. CLTA, CLTB, CLTC, CLTCL1